WTAP
Organism: Homo sapiens
Identifier: Q15007
Protein name: Pre-mRNA-splicing regulator WTAP

Regulation collected from pathway and interaction resources:
MAPK1 (Mitogen-activated protein kinase 1) acts on WTAP [PhosphoSite; PMID 33217317, 34312368]
ATM (Serine-protein kinase ATM) acts on WTAP [SPIKE; PMID 17525332]
ATR (Serine/threonine-protein kinase ATR) acts on WTAP [SPIKE; PMID 18077418]
Signalling regulators without a cited paper, each acts on WTAP: MAPK3 [PhosphoSite]
WT1 (Wilms tumor protein) induces transcription of WTAP [ExTRI, RegNetwork, TRED, TRRUST, DoRothEA confidence A; PMID 17095724, 17936204]
AR (Androgen receptor) regulates transcription of WTAP [HTRIdb; PMID 20610535]
GATA3 (Trans-acting T-cell-specific transcription factor GATA-3) induces transcription of WTAP [HTRI, HTRIdb, DoRothEA confidence D; PMID 19559773]
Phosphorylation at Thr148 by MAPK3 [PhosphoSite]; MAPK1 [PhosphoSite]
Phosphorylation at Ser306 by MAPK3 [PhosphoSite]; MAPK1 [PhosphoSite]
Phosphorylation at Ser341 by MAPK3 [PhosphoSite]; MAPK1 [PhosphoSite]
Binding partners, no direction known: IKZF1 [HINT, HuRI, IntAct; PMID 33961781, 25416956, 32296183]; MAGEA11 [HPRD, IntAct, SPIKE; PMID 16189514, 32296183]; SLIRP [HINT, HuRI, IntAct; PMID 29507755, 32296183]; VPS52 [HuRI, IntAct; PMID 25416956, 32296183]; WT1 [HINT, HPRD, HuRI, Lit-BM-17, SPIKE; PMID 11001926, 26071132, 16189514]; WTAP [HINT, HuRI; PMID 36167981, 36357785]; YWHAZ [HINT, SPIKE; PMID 15161933, 35271311]

Intercellular roles and location: intracellular